A compound

[Properties]
- Formula: C5H6N2O
- Exact mass: 110.0480
- Mol weight: 110.11

[Reactions]
- Acetyl-CoA + Imidazole <=> CoA + this compound (R03621, EC 2.3.1.2)

Name of this compound: N-Acetylimidazole
KEGG compound C02560
Also called: 1-Acetyl-1H-imidazole

[Cross-references]
- CAS: 2466-76-4
- PubChem: 5560
- PDB-CCD: 6EX[PDBj]
- NIKKAJI: J34.876G
